Pathway: S-adenosyl-L-methionine biosynthesis
Organism: Haemophilus influenzae (strain PittGG)

Class: Amino-acid biosynthesis

Sub-pathway: S-adenosyl-L-methionine from L-methionine
Step 1 of 1: S-adenosylmethionine synthase, gene metK (CGSHiGG_09560), UniProt A5UIU0, EC 2.5.1.6
  L-methionine + ATP + H2O = S-adenosyl-L-methionine + phosphate + diphosphate [RHEA:21080]
  Cofactors: Mg(2+), K(+)
  Location: Cytoplasm
  Evidence for the pathway: by sequence model
